Organism: Staphylococcus aureus (strain USA300)

Member: Bifunctional protein GlmU, gene glmU (SAUSA300_0477), UniProt Q2FJE2, EC 2.7.7.23, 2.3.1.157
  alpha-D-glucosamine 1-phosphate + acetyl-CoA = N-acetyl-alpha-D-glucosamine 1-phosphate + CoA + H(+) [RHEA:13725]
  N-acetyl-alpha-D-glucosamine 1-phosphate + UTP + H(+) = UDP-N-acetyl-alpha-D-glucosamine + diphosphate [RHEA:13509]
  Cofactors: Mg(2+)
  Location: Cytoplasm
  Evidence for the pathway: by sequence model

Pathway: LPS lipid A biosynthesis (bacterial outer membrane biogenesis) in Staphylococcus aureus (strain USA300).
